iECB_1328: Valine, Leucine, and Isoleucine Metabolism
Organism: Escherichia coli B str. REL606
16 reactions and 15 genes.

- (R)-2,3-Dihydroxy-3-methylbutanoate -> 3-Methyl-2-oxobutanoate + H2O in the cytosol. Dihydroxy-acid dehydratase (2,3-dihydroxy-3-methylbutanoate) (EC 4.2.1.9), encoded by ilvD [ECB_03649].
- 3-Methyl-2-oxobutanoate + Acetyl-CoA + H2O -> 3-Carboxy-3-hydroxy-4-methylpentanoate + CoA + H+ in the cytosol. 2-isopropylmalate synthase (EC 2.3.3.13), encoded by leuA [ECB_00076].
- 2-Isopropylmaleate + H2O <-> 3-Carboxy-3-hydroxy-4-methylpentanoate in the cytosol. 2-isopropylmalate hydratase (EC 4.2.1.33), encoded by leuD [ECB_00073] and leuC [ECB_00074].
- 2-Oxoglutarate + L-Valine <-> 3-Methyl-2-oxobutanoate + L-Glutamate in the cytosol. Valine transaminase (EC 2.6.1.42, 2.6.1.6), encoded by ilvE [ECB_03648].
- 3-Methyl-2-oxobutanoate + L-Alanine <-> Pyruvate + L-Valine in the cytosol. Valine-pyruvate aminotransferase (EC 2.6.1.66), encoded by avtA [ECB_03424].
- 2-Oxobutanoate + H+ + Pyruvate -> (S)-2-Aceto-2-hydroxybutanoate + CO2 in the cytosol. 2-aceto-2-hydroxybutanoate synthase (EC 2.2.1.6), encoded by (ilvN [ECB_03554] and ilvB [ECB_03555]) or (ilvI [ECB_00079] and ilvH [ECB_00080]).
- (S)-2-Aceto-2-hydroxybutanoate + H+ + NADPH <-> (R)-2,3-Dihydroxy-3-methylpentanoate + NADP+ in the cytosol. Ketol-acid reductoisomerase (2-Acetolactate) (EC 1.1.1.86), encoded by ilvC [ECB_03652].
- (R)-2,3-Dihydroxy-3-methylpentanoate -> (S)-3-Methyl-2-oxopentanoate + H2O in the cytosol. Dihydroxy-acid dehydratase (2,3-dihydroxy-3-methylpentanoate) (EC 4.2.1.9), encoded by ilvD [ECB_03649].
- 2-Oxoglutarate + L-Isoleucine <-> (S)-3-Methyl-2-oxopentanoate + L-Glutamate in the cytosol. Isoleucine transaminase (EC 2.6.1.42), encoded by ilvE [ECB_03648].
- 4-Methyl-2-oxopentanoate + L-Glutamate -> 2-Oxoglutarate + L-Leucine in the cytosol. Leucine transaminase (irreversible) (EC 2.6.1.42, 2.6.1.6, 2.6.1.67), encoded by ilvE [ECB_03648] or tyrB [ECB_03926].
- H+ + 2 Pyruvate -> (S)-2-Acetolactate + CO2 in the cytosol. Acetolactate synthase (EC 2.2.1.6), encoded by (ilvN [ECB_03554] and ilvB [ECB_03555]) or (ilvI [ECB_00079] and ilvH [ECB_00080]).
- (R)-2,3-Dihydroxy-3-methylbutanoate + NADP+ <-> (S)-2-Acetolactate + H+ + NADPH in the cytosol. Ketol-acid reductoisomerase (2,3-dihydroxy-3-methylbutanoate) (EC 1.1.1.86, 1.1.1.383), encoded by ilvC [ECB_03652].
- 3-Carboxy-2-hydroxy-4-methylpentanoate + NAD+ -> 3-Carboxy-4-methyl-2-oxopentanoate + H+ + NADH in the cytosol. 3-isopropylmalate dehydrogenase (EC 1.1.1.85), encoded by leuB [ECB_00075].
- 3-Carboxy-4-methyl-2-oxopentanoate + H+ -> 4-Methyl-2-oxopentanoate + CO2 in the cytosol. 2-Oxo-4-methyl-3-carboxypentanoate decarboxylation (EC 1.1.1.85), spontaneous (no gene).
- 3-Carboxy-2-hydroxy-4-methylpentanoate <-> 2-Isopropylmaleate + H2O in the cytosol. 3-isopropylmalate dehydratase (EC 4.2.1.33), encoded by leuD [ECB_00073] and leuC [ECB_00074].
- L-Threonine -> 2-Oxobutanoate + Ammonium in the cytosol. L-threonine deaminase (EC 4.3.1.19), encoded by tdcB [ECB_02984] or ilvA [ECB_03650].

Genes: ilvN, ilvB, ilvI, ilvH, ilvD, ilvE, ilvC, leuB, leuD, leuC, leuA, tyrB, tdcB, ilvA, avtA